Target: CHRNA1
Organism: Homo sapiens
Identifier: P02708
Protein name: Acetylcholine receptor subunit alpha

Regulation collected from pathway and interaction resources:
- KDM1A (Lysine-specific histone demethylase 1A) inhibits CHRNA1 [SPIKE; PMID 15620353]
- WNT9A (Protein Wnt-9a) activates CHRNA1 [SIGNOR; PMID 22309736]
- WNT9B (Protein Wnt-9b) activates CHRNA1 [SIGNOR; PMID 22309736]
- Signalling regulators without a cited paper, each acts on CHRNA1: CHAT [CellPhoneDB]; SLURP1, SLURP2 [CellChatDB]
- Signalling regulators without a cited paper, each activates CHRNA1: JUN, MAPK1, MAPK3, SP1 [Wang]; PATE3 [KEGG]
- AIRE (Autoimmune regulator) induces transcription of CHRNA1 [TRRUST, DoRothEA confidence D; PMID 17687331]
- AR (Androgen receptor) regulates transcription of CHRNA1 [HTRIdb; PMID 20610535]
- ATOH1 (Transcription factor ATOH1) induces transcription of CHRNA1 [ExTRI, NTNU.Curated; PMID 17961150]
- Binding partners, no direction known: CHRND [BioGRID, HPRD; PMID 7695910, 8910344]

Intercellular roles and location: cell surface, extracellular, ion channel, plasma membrane, receptor, transmembrane, transporter